EC 2.5.1.16, spermidine synthase (SABIO-RK enzyme)
Other names: S-adenosylmethioninamine:putrescine 3-aminopropyltransferase; aminopropyltransferase; putrescine aminopropyltransferase; spermidine synthetase; SpeE
Class: Transferases > Transferring alkyl or aryl groups, other than methyl groups > Transferring alkyl or aryl groups, other than methyl groups

Reactions measured:
- Putrescine + S-Adenosylmethioninamine <-> 5'-Deoxy-5'-(methylthio)adenosine + Spermidine
- Spermidine + S-Adenosylmethioninamine <-> 5'-Deoxy-5'-(methylthio)adenosine + Spermine